MED20: pathway-derived functional interactions
Reactome functional interaction network. Organism: Homo sapiens.

- MED20 acts on and is inhibited (-) by [activation, inhibition] TGFB1, TNF, WNT1, WNT10B.
- MED20 inhibits (-) and is acted on by [activation, inhibition, same reaction] CEBPA.
- MED20 is acted on by [activation] AJUBA.
- MED20 is acted on by [expression control] CTCF.
- MED20 is functionally linked, without direction, to [same complex, same reaction, shared input] CREBBP, HELZ2, MED1, NCOA1, NCOA2, NCOA6, RXRA.
- MED20 is functionally linked, without direction, to [same complex, shared input] ASH2L, CCNC, CDK8, DPY30, EP300, FAM120B, H3-3A, H3C1, H3C15, H4C1, KDM6A, KMT2D, MED10, MED12, MED13, MED14, MED16, MED17, MED23, MED24, MED27, MED30, MED31, MED4, MED6, MED7, NCOA3, NCOA4, PAGR1, PAXIP1, PPARG, PPARGC1A, PPARGC1B, RBBP5, THRAP3, WDR5.
- MED20 is functionally linked, without direction, to [same complex] CDK19, MED11, MED13L, MED15, MED18, MED19, MED21, MED22, MED25, MED26, MED28, MED29, MED8, MED9.
- MED20 is functionally linked, without direction, to [same reaction] CARM1, CCND3, CDK4, CEBPB, CHD9, EBF1, PPARA, SMARCD3, TBL1X, TBL1XR1, TGS1.
- MED20 is functionally linked, without direction, to [shared input] FABP4, HDAC3, NCOR1, NCOR2.
- MED20 is inhibited by (-) [inhibition] CDK5.